A KEGG ortholog group

## Functional classification
  KEGG Orthology (KO) > Brite Hierarchies > Protein families: genetic information processing > Transcription factors
  Transcription factors > Prokaryotic type > Helix-turn-helix > AraC family

This ortholog is AraC family transcriptional regulator, arabinose operon regulatory protein.
KEGG ortholog K02099
Symbol: araC

## Genes in model organisms
  Escherichia coli K-12 MG1655: araC

## Cross-references
  COG: COG2207

## References
  Wallace RG et al. The araC gene of Escherichia coli: transcriptional and translational start-points and complete nucleotide sequence. Gene 12:179-90 (1980) PMID:7019009
  Lu Y et al. AraC protein contacts asymmetric sites in the Escherichia coli araFGH promoter. J Biol Chem 267:24848-57 (1992) PMID:1447222
